# hsa-miR-326

Organism: Homo sapiens
Source: DIANA-TarBase

Experimentally supported targets (82):
ABCC5, ABCF2, ACLY, ANKRD12, ANKRD46, ARFGAP3, ASXL2, ATP2A3, BRD1, CDK5R1, CENPL, CHD2, CLU, COPE, CSE1L, DAD1, DGKB, DGKE, DNAJA1, DOCK9, EFTUD2, FADS1, FAM107A, FLII, FXYD2,
GBF1, GEMIN6, GIGYF1, GPATCH2L, HLA-DRB5, HPS1, IL10RA, IRF2, IRF2BP2, KIF1A, KLHDC10, KPNB1, LONP2, MAGED2, MXRA7, NAV2, NDEL1, NUP214, PAFAH1B1, PARD3, PCSK1, PER1, PIAS4, POLR1F, PRDM2,
PRSS1, PTPRN, QSOX1, RAB3IP, RAF1, RBM25, RECQL5, RGPD8, RIMKLB, SAP130, SBF2, SLC25A28, SMIM15, SMPD1, SMURF1, SOCS3, SPTBN1, SRRM2, SYNE2, TANC1, TMPPE, TSR1, U2AF2, UBE2D1, UBE2Z,
VAMP2, VCL, XBP1, XPNPEP3, YARS1, ZNF638, ZNF746
